Pathway figure: Summary of the action of emerging phytochemicals for the prevention and therapy of HNSCC
Paper: Emerging Phytochemicals for the Prevention and Treatment of Head and Neck Cancer. Santosh K. Katiyar. Molecules. 2016 Dec;21(12):1610. PMC6273026, F3
Possible Homo sapiens genes, matched automatically to the figure's text: STAT3, MAPK3, MAPK1, NFKB1

Caption: Summary of the action of emerging phytochemicals for the prevention and therapy of HNSCC. Notably, the phytochemicals that were selected based on their efficacy in inhibiting proliferation of HNSCC cells or induction of their apoptosis, all inhibited the expression levels of EGFR in human HNSCC cells. Overexpression of EGFR plays a critical role in cancer cell growth and cancer cell migration/invasion. In general, the inhibition of cell growth and migration capacity of the HNSCC cells by the GSPs, GTPs and honokiol is mediated through their effect on the cell cycle regulatory proteins, EMT and NF-κB signaling pathway.
